Curated chemical-gene interactions, Comparative Toxicogenomics Database
Organism: organism not stated

Interactions in context:
- the compound binds to and results in decreased activity of ABCC8 protein (PMID 15652236)

Effects on cell and tissue processes:
- the compound inhibits the reaction [[PDGFB protein binds to PDGFB protein] inhibits the reaction [[Iodoacetates co-treated with Antimycin A] results in increased cell death]], in Retina, Microvessels (PMID 11840346)
- the compound results in decreased lipid catabolic process, in Hepatocytes (PMID 1599431)

Compound: Tolbutamide (MeSH D014044)
